Data on one enzyme class from the literature (BRENDA) (part 2 of 2)
Reaction: releases mature proteins from their proproteins by cleavage of Arg-Xaa-Yaa-Arg-Zaa bonds, where Xaa can be any amino acid and Yaa is Arg or Lys

Kim, H.; Tabata, A.; Tomoyasu, T.; Ueno, T.; Uchiyama, S.; Yuasa, K.; Tsuji, A.; Nagamune, H. Estrogen stimuli promote osteoblastic differentiation via the subtilisin-like proprotein convertase PACE4 in MC3T3-E1 cells (2015), J. Bone Miner. Metab., 33, 30-39.
Organisms: Mus musculus
Function: malfunction (the PACE4 gene-knockdown cells show a drastic decrease in mineralization even in the presence of any estrogen stimulus); physiological function (the enzyme participates in bone formation at least in osteoblast differentiation, estrogen stimuli promote osteoblastic differentiation via the subtilisin-like proprotein convertase PACE4 in MC3T3-E1 cells. Downregulators of the enzyme, e.g. equol or daidzein, restore the differentiation of MC3T3-E1 cells)
Expression: down-regulated (the enzyme is downregulated by equol or daidzein); up-regulated (estrogen stimuli upregulate the enzyme expression)
Source tissue: ATDC-5 cell (low activity in the mouse chondrogenic cell line); bone (expression pattern of bone-related genes by RT-PCR/quantitative real-time PCR); MC3T3-E1 cell; osteoblast
Variants: costruction of PACE4 gene-knockdown cells
Cloning: expression pattern analysis of the bone-related enzyme gene by RT-PCR/quantitative real-time PCR

Lin, Y.E.; Wu, Q.N.; Lin, X.D.; Li, G.Q.; Zhang, Y.J. Expression of paired basic amino acid-cleaving enzyme 4 (PACE4) correlated with prognosis in non-small cell lung cancer (NSCLC) patients (2015), J. Thorac. Dis., 7, 850-860 .
Organisms: Homo sapiens
Localisation: cytoplasm
Source tissue: 16-HBE14o cell; lung (enzyme expression in non-small cell lung cancer cells is significantly higher than in normal lung cell and tissues); non-small cell lung cancer cell line (enzyme expression in non-small cell lung cancer cells is significantly higher than in normal lung cell and tissues)
Application: diagnostics (expression of the enzyme correlates with prognosis in non-small cell lung cancer patients. Overall survival is significantly prolonged in PACE4 negative group when compared with PACE4 positive group (5-year survival rates, 23.1% vs. 54.5%, log-rank test), as is disease-free survival (5-year survival rates, 23.4% vs. 55.4%). Positive expression of PACE4 is an independent factor for non-small cell lung cancer patients and it might serve as a potential prognostic biomarker for patients with non-small cell lung cancer)

Enzyme: EC 3.4.21.B25: PACE4 proprotein convertase.
Kim 2015, Names used: subtilisin-like proprotein convertase 4
Lin 2015, Protein: PCSK6 (P29122)
Lin 2015, Names used: PACE4; paired basic amino acid-cleaving enzyme 4